Type: protein
Organism: Homo sapiens

Curated causal relations that act on it:
Ub:E2 (complex: E2 conjugating enzyme, Ubiquitin) up-regulates the activity of [this protein] by ubiquitination.
  Evidence (PMID 34199813; Homo sapiens): The ubiquitination process is mediated sequentially by three classes of enzymes consisting of a Ub-activating enzyme E1, a Ub-conjugating enzyme E2, and a Ub ligase E3. Ub is first activated by E1 in an adenosine 5′-triphosphate (ATP)-dependent manner t

Regulated entity: MARCHF9
Identifier: Q86YJ5
Protein name: E3 ubiquitin-protein ligase MARCHF9